EC 1.14.19.2: stearoyl-[acyl-carrier-protein] 9-desaturase (BRENDA) (part 3 of 3)
Reaction: stearoyl-[acyl-carrier protein] + 2 reduced ferredoxin [iron-sulfur] cluster + O2 + 2 H+ = oleoyl-[acyl-carrier protein] + 2 oxidized ferredoxin [iron-sulfur] cluster + 2 H2O

Dunn, Y.; La, H.; Huang, M.; Zhao, F.; Teug, J.; Zhang, A.; Sheng, W.; Zhu, Y.; Xue, J. Cloning and in silico analysis of two genes, stearoyl-ACP desaturase (PtSAD) and small heat shock protein (PtsHSP), in response to heat stress of Pinellia ternata (2015), Plant OMICS, 8, 316-321 .
Organisms: Pinellia ternata
Function: three dimensional structure modeling, the enzyme PtSAD contains conserved domains and is a stable hydrophilic protein
Expression: the stearoyl-ACP desaturase gene PtSAD is slightly downregulated within the first four hours of heat stress at 35°C and upregulated whereafter, and reaches a peak level 48 h later (down-regulated); the stearoyl-ACP desaturase gene PtSAD is slightly downregulated within the first four hours of heat stress at 35°C and upregulated whereafter, and reaches a peak level 48 h later (up-regulated)
Subunits: x * 45000, about, sequence calculation
pI: Pinellia ternata sequence calculation 6.34
Cloning: gene SAD, DNA and amino acid sequence determination and analysis, enzyme expressioon analysis
Names used: PtSAD; stearoyl-ACP desaturase
Organism: Pinellia ternata I3RQI7

Lakhssassi, N.; Colantonio, V.; Flowers, N.D.; Zhou, Z.; Henry, J.; Liu, S.; Meksem, K. Stearoyl-acyl carrier protein desaturase mutations uncover an impact of stearic acid in leaf and nodule structure (2017), Plant Physiol., 174, 1531-1543 .
Organisms: Glycine max
Protein: cv. Forrest
Natural substrates and products: stearoyl-[acyl-carrier protein] + 2 reduced ferredoxin [iron-sulfur] cluster + O2 + 2 H+ -> oleoyl-[acyl-carrier protein] + 2 oxidized ferredoxin [iron-sulfur] cluster + 2 H2O
Cofactors: Ferredoxin
Metals and ions: Fe2+ (ferredoxin [iron-sulfur] cluster)
Function: malfunction (one nonsense and four missense Gmsacpd-c mutants are identified to have high levels of seed, nodule, and leaf stearic acid content. Homology modeling and in silico analysis of the GmSACPD-C enzyme reveals that most of these mutations are localized near or at conserved residues essential for di-iron ion coordination. Soybeans carrying Gmsacpd-c mutations at conserved residues cause the highest stearic acid content, and these mutations have deleterious effects on nodule development and function. Mutant plants with mutations at nonconserved residues show an increase in stearic acid content yet retain healthy nodules. Nodule leg hemoglobin transcripts are significantly more abundant in soybeans with deleterious mutations at conserved residues of GmSACPD-C. Gmsacpd-c mutations cause an increase in leaf stearic acid content and an alteration of leaf structure and morphology in addition to differences in nitrogen-fixing nodule structure. Wild-type and mutant leaf phenotypes, overview); homology modeling of GmSACPD-C from cv. Forrest with important catalytic residues and the five identified sacpd-c missense mutations mapped, overview
Source tissue: leaf (wild-type and mutant leaf phenotypes, overview); root nodule; seed
Variants: C235T (random mutagenesis); C247T (random mutagenesis); C305T (random mutagenesis); D77N (random mutagenesis, the alteration of charge in the missense mutants SACPD-CD77N is due to the iron ion pocket localization, the mutation is predicted to affect iron ion-binding kinetics and stability); E114K (random mutagenesis, the mutation directly alters the negatively charged bridging ligand Glu114 into a positively charged Lys); G1777A (random mutagenesis); G1964T (random mutagenesis); G229A (random mutagenesis); G340A (random mutagenesis); L79F (random mutagenesis, the alteration of charge in the missense mutants SACPD-CD77N is due to the iron ion pocket localization, presence of steric hindrance by L79F, the mutation is predicted to affect iron ion-binding kinetics and stability); one nonsense and four missense Gmsacpd-c mutants are identified to have high levels of seed, nodule, and leaf stearic acid content. Homology modeling and in silico analysis of the GmSACPD-C enzyme reveals that most of these mutations are localized near or at conserved residues essential for di-iron ion coordination. Soybeans carrying Gmsacpd-c mutations at conserved residues show the highest stearic acid content, and these mutations have deleterious effects on nodule development and function. Nodule leghemoglobin transcripts are significantly more abundant in soybeans with deleterious mutations at conserved residues of GmSACPD-C. Gmsacpd-c mutations cause an increase in leaf stearic acid content and an alteration of leaf structure and morphology in addition to differences in nitrogen-fixing nodule structure. Wild-type and mutant leaf phenotypes, overview; P102L (random mutagenesis, the missense mutant SACPD-CP102L is not localized at the iron ion-binding pocket but is positioned at the first residue of the alpha4 chain,which holds the ligands Glu114 and His117 in place. Considering Pro's cyclic conformation, in which the secondary amine binds to the alha-carbon of the protein backbone, a disruption of this conformational rigidity may impact the ability of the alpha4 chain to be in its proper location, disrupting the enzymatic activity of GmSACPD-C)
Cloning: gene Gmsacpd-c, DNA and amino acid sequence determination and analysis, sequence comparisons and phylogenetic analysis, quantitative real-time PCR enzyme expression analysis
Application: biotechnology (random mutagenesis and mutational analysis allows for the achievement of high seed stearic acid content with no associated negative agronomic characteristics, raandom mutagenesis as a rheostat for agronomically important traits)
Names used: Gmsacpd-c; SACPD; SACPD-C; SAD; stearoyl-acyl carrier protein desaturase

Zhao, N.; Zhang, Y.; Li, Q.; Li, R.; Xia, X.; Qin, X.; Guo, H. Identification and expression of a stearoyl-ACP desaturase gene responsible for oleic acid accumulation in Xanthoceras sorbifolia seeds (2015), Plant Physiol. Biochem., 87, 9-16 .
Organisms: Xanthoceras sorbifolium
Protein: A0A0K0MC84
Natural substrates and products: stearoyl-[acyl-carrier protein] + 2 reduced ferredoxin [iron-sulfur] cluster + O2 + 2 H+ -> oleoyl-[acyl-carrier protein] + 2 oxidized ferredoxin [iron-sulfur] cluster + 2 H2O
Cofactors: Ferredoxin
Metals and ions: Fe2+ (ferredoxin-[iron-sulfur] cluster)
Function: malfunction (fatty acid composition of wild-type and mutant plants, overview); physiological function (stearoyl-ACP desaturase is a plastid-localized soluble desaturase that catalyzes the conversion of stearic acid (18:0) to oleic acid, which plays a key role in determining the ratio of saturated to unsaturated fatty acids)
Localisation: chloroplast stroma; soluble
Source tissue: embryo (high enzyme content); leaf (low enzyme content); XsSAD Xanthoceras sorbifolia has a much higher expression in embryos than in leaves and petals. XsSAD expression also correlated well with the oleic acid, unsaturated fatty acid, and total fatty acid levels in developing embryos; petal (low enzyme content); seed
Variants: XsSAD expression in the Arabidopsis thaliana ssi2 mutant partially complements the morphological phenotype of Arabidopsis thaliana ssi2 plants. Fatty acid composition of wild-type and mutant plants, overview
Subunits: x * 45510, sequence calculation
pI: 6.24 (sequence calculation)
Cloning: gene sad, cloning from embryo, DNA and amino acid sequence determination and analysis, quantitative and semi-quantitative real-time RT-PCR enzyme expression analysis, recombinant XsSAD expression in Escherichia coli cells resulting in increased 18:1D9 level, and confirming the biological activity of the enzyme encoded by XsSAD. Recombinant XsSAD expression in and partial complementation of Arabidopsis thaliana ssi2 mutant, via Agrobacterium strain GV3101 transformation method,control of 35S promoter partially restors the morphological phenotype and effectively increases the 18:1D9 level. The levels of other unsaturated fatty acids synthesized with 18:1D9 as the substrate also increase to some degree
Names used: SAD; stearoyl-ACP desaturase; XsSAD

Han, Y.; Xu, G.; Du, H.; Hu, J.; Liu, Z.; Li, H.; Li, J.; Yang, X. Natural variations in stearoyl-acp desaturase genes affect the conversion of stearic to oleic acid in maize kernel (2017), Theor. Appl. Genet., 130, 151-161 .
Organisms: Zea mays
Protein: SAD1 (B4F9Q1)
Natural substrates and products: stearoyl-[acyl-carrier protein] + 2 reduced ferredoxin [iron-sulfur] cluster + O2 + 2 H+ -> oleoyl-[acyl-carrier protein] + 2 oxidized ferredoxin [iron-sulfur] cluster + 2 H2O
Cofactors: Ferredoxin
Metals and ions: Fe2+ (ferredoxin-[iron-sulfur] cluster)
Function: malfunction (downregulation of ZmSAD1 increases the stearic acid concentration in maize leaf); physiological function (stearoyl-ACP desaturase (SAD) is a key rate-limiting enzyme for the conversion of stearic (C18:0) to oleic (C18:1) acid, analysis of C18:0/C18:1 ratio in 11 different genotypes of Zea mays SAD plants, overview. Stearic and oleic acid concentration can be regulated by ZmSAD1 expression)
Source tissue: kernel; leaf; seed
Variants: determination of single nucleotide polymorphisms (SNPs) and genotyping of SAD1, ZmSAD1-based association mapping, overview. Associations of SNPs in 11 SAD genes with stearic, oleic acid and their ratio
Cloning: gene SAD, DNA and amino acid sequence determination and analysis, ZmSAD1-based association mapping, genotyping, sequence comparisons, phylogenetic analysis, quantitative reverse transcription PCR enzyme expression analysis
Names used: SAD; stearoyl-ACP desaturase; ZmSAD1

Tupec, M.; Culka, M.; Machara, A.; Machacek, S.; Bim, D.; Svatos, A.; Rulisek, L.; Pichova, I. Understanding desaturation/hydroxylation activity of castor stearoyl DELTA9-desaturase through rational mutagenesis (2022), Comput. Struct. Biotechnol. J., 20, 1378-1388.
Organisms: Ricinus communis
Natural substrates and products: stearoyl-[acyl-carrier protein] + 2 reduced ferredoxin [iron-sulfur] cluster + O2 + 2 H+ -> oleoyl-[acyl-carrier protein] + 2 oxidized ferredoxin [iron-sulfur] cluster + 2 H2O
Substrates and products: 11-hydroxystearoyl-CoA + 2 reduced ferredoxin [iron-sulfur] cluster + O2 + 2 H+ -> (9Z)-11-hydroxyoctadec-9-enoyl-CoA + 2 oxidized ferredoxin [iron-sulfur] cluster + 2 H2O; when presented with 9-fluorinated acyl-ACPs, the enzyme hydroxylates at C10 and C11, resulting in vicinal or methylene-bridged fluorohydrins; oleoyl-CoA + 2 reduced ferredoxin [iron-sulfur] cluster + O2 + 2 H+ -> erythro-9,10-dihydroxystearoyl-CoA + 2 oxidized ferredoxin [iron-sulfur] cluster + 2 H2O; stearoyl-CoA + 2 reduced ferredoxin [iron-sulfur] cluster + O2 + 2 H+ -> oleoyl-CoA + 2 oxidized ferredoxin [iron-sulfur] cluster + 2 H2O
Cofactors: Ferredoxin; NADPH
Variants: D101I/H203I (the mutation results in an approximately 2fold decrease in desaturase activity with stearoyl-CoA substrate compared to the wild type enzyme); D101I/H203I/T206V/C222F (the mutation results in an approximately 9fold decrease in desaturase activity with stearoyl-CoA substrate compared to the wild type enzyme)
Cloning: expressed in Escherichia coli Lemo21(DE3) cells
Purification: HisTrap column chromatography and Superdex 200 gel filtration
Names used: DELTA9D; stearoyl DELTA9-desaturase